# CymR regulon

Organism: Bacillus cereus ATCC 14579
Source: RegPrecise 3
Regulator type: Transcription factor
Regulation mode: repressor
Size: 16 genes in 6 operons
Method: comparative genomics reconstruction; positions are relative to the first gene's start codon

Regulated operons:
- yrrT-mtn-mccA-mccB. Site: TAAAACCGATAAGAAAAAGGGGAATTT at -29 (score 5.1). Genes: yrrT (BC4369): SAM-dependent methyltransferase; mtn (BC4368): 5'-methylthioadenosine nucleosidase (EC 3.2.2.16) / S-adenosylhomocysteine nucleosidase (EC 3.2.2.9); mccA (BC4367): Cystathionine beta-synthase (EC 4.2.1.22); mccB (BC4366): Cystathionine gamma-lyase (EC 4.4.1.1).
- ssuB-ssuA-BC2910-BC2909. Site: TAAAACCTAGTTGACTTATCGGAAATA at -174 (score 5.7). Genes: ssuB (BC2912): Aliphatic sulfonate ABC transporter (ATP-binding protein); ssuA (BC2911): Aliphatic sulfonate ABC transporter (binding lipoprotein); BC2910: Alkanesulfonates transport system permease protein; BC2909: Alkanesulfonate monooxygenase.
- yhcL. Sites: AATTTCATAGTTGACTTATAGGTTTTA at -72 (score 5.5); TATATTCTATATAACAGATTGGAATTA at -39 (score 4.8). Genes: yhcL (BC4242): Sodium-cystine symporter.
- cysK. Site: TAAAACCAATAAAAATACTCGGTGTTA at -39 (score 5.3). Genes: cysK (BC0075): Cysteine synthase (EC 2.5.1.47).
- ytnM. Site: TAAAACCTAGTTGATTTATACGATTAA at -136 (score 5.4). Genes: ytnM (BC3050): Hypothetical protein.
- subI-subI-cysT-cysW-cysA. Site: AAATTCCAAGTTGACACATATGAATTA at -158 (score 5.4). Genes: subI (BC1090): Sulfate ABC transporter (sulfate-binding protein); subI (BC1091): Sulfate ABC transporter (sulfate-binding protein); cysT (BC1092): Sulfate ABC transporter (permease); cysW (BC1093): Sulfate ABC transporter (permease); cysA (BC1094): Sulfate ABC transporter (ATP-binding protein).

Biological process: Cysteine metabolism
Effector: O-acetyl-L-serine; CysK, cysteine synthetase
Regulator family: Rrf2
Regulator locus tag: BC4393
Regulog: CymR - Bacillales
